Citronellyl-CoA (cpd15168) in ModelSEED biochemistry

formula C31H48N7O17P3S, charge -4, mass 916.0; SMILES CC(C)=CCCC(C)CC(=O)SCCNC(=O)CCNC(=O)[C@H](O)C(C)(C)COP(=O)([O-])OP(=O)([O-])OC[C@H]1O[C@@H](n2cnc3c(N)ncnc32)[C@H](O)[C@@H]1OP(=O)([O-])[O-]; InChIKey VDDADDVBKMQECN-OUDFDEKCSA-J

Synonyms: citronellyll-CoA; citronellyll-coenzyme A

KEGG C16464; MetaCyc CPD-12896

Formed in:
- ATP + CoA + Citronellate <=> PPi + AMP + Citronellyl-CoA (rxn07877, EC 6.2.1.-)
- ATP + CoA + Citronellates <=> PPi + AMP + Citronellyl-CoA (rxn22228, EC 6.2.1.-)
Consumed in:
- A + Citronellyl-CoA <=> Geranoyl-CoA + AH2 (rxn07878, EC 1.3.99.-)
- Citronellyl-CoA + Acceptor <=> trans-Geranyl-CoA + Donor-H2 (rxn22229, EC 1.3.99.-)
- Citronellyl-CoA + ETF-Oxidized <=> trans-Geranyl-CoA + ETF-Reduced (rxn45811)